Zn and Cu in the synapse under physiological and pathophysiological conditions: (A) Roles of Zn and Cu under normal physiological conditions
Zinc, Copper, and Calcium: A Triangle in the Synapse for the Pathogenesis of Vascular-Type Senile Dementia. Masahiro Kawahara, et al. Biomolecules. 2024 Jul;14(7). PMC11274390, F1

Roles of Zn and Cu in the synapse under physiological and pathophysiological conditions: (A) Roles of Zn and Cu under normal physiological conditions. Zn and Cu are secreted from presynaptic vesicles to the synaptic clefts with glutamate during neuronal firing. Secreted Zn binds to N-methyl-d-aspartic acid-type glutamate receptors (NMDA-R) and amino-3-hydroxy-5-methyl-4-isoxazolepropionic acid (AMPA)/kainite type glutamate receptors (A/K-R) and inhibits their functions. Zn enhances the expression of the zinc transporter ZnT-1 or the translocation of ZnT-1 to synaptic membranes. Thereafter, ZnT-1 binds to NMDA-R and L-type voltage-gated Ca2+ channels (L-VGCC) to regulate overall brain excitability and maintain Ca homeostasis. Secreted Cu regulates NMDA-R and A/K-R by binding with normal cellular prion protein (PrPC). PrPC also regulates Zn2+ influx by binding with A/K-R. Secreted Zn and Cu spill over to neighboring synapses and inhibit or potentiate neuronal excitability in a biphasic dose-dependent manner. Finally, Zn and Cu contribute to information processing and memory formation. ZIP-4 can reuptake secreted Zn, and CTR1 can reuptake Cu once it has been reduced to Cu+ by amyloid precursor protein (APP). The subtle balance of Zn, Cu, and Ca maintains synaptic functions. (B) Roles of Zn and Cu under pathophysiological conditions. In transient global ischemia conditions, widespread, prolonged excitation occurs in the brain, and excess Zn and Cu can be secreted to synaptic clefts with glutamate. Secreted excess Zn causes the acute reduction of the GluR2 subunit of A/K-R, and Ca2+-permeable A/K-R (Ca-A/K-R) appears. Both Ca2+ and Zn2+ are intracellularly translocated via Ca-A/K-R, NMDA-R, and L-VGCC. Increased intracellular Ca2+ levels ([Ca2+]i) and intracellular Zn2+ levels ([Zn2+]i) then cause various neurodegenerative pathways, ultimately triggering the pathogenesis of vascular-type senile dementia. Colored circles represent Zn, Cu, Ca, and glutamate

Candidate Homo sapiens genes, from OCR of the figure and alias matching: APP, MT3, ATP7A
